Participants:
- (2E,23Z,26Z,29Z,32Z)-octatriacontapentaenoyl-CoA [(2E,23Z,26Z,29Z,32Z)-octatriacontapentaenoyl-CoA(4−)]: CHEBI:76441; formula C59H96N7O17P3S, charge -4; SMILES CCCCC/C=C\C/C=C\C/C=C\C/C=C\CCCCCCCCCCCCCCCCCCC/C=C/C(=O)SCCNC(=O)CCNC(=O)[C@H](O)C(C)(C)COP(=O)([O-])OP(=O)([O-])OC[C@H]1O[C@@H](n2cnc3c(N)ncnc32)[C@H](O)[C@@H]1OP(=O)([O-])[O-]
- NADPH [NADPH(4−)]: CHEBI:57783; formula C21H26N7O17P3, charge -4; SMILES NC(=O)C1=CN([C@@H]2O[C@H](COP(=O)([O-])OP(=O)([O-])OC[C@H]3O[C@@H](n4cnc5c(N)ncnc54)[C@H](OP(=O)([O-])[O-])[C@@H]3O)[C@@H](O)[C@H]2O)C=CC1
- H(+) [hydron]: CHEBI:15378; formula H, charge 1; SMILES [H+]
- (23Z,26Z,29Z,32Z)-octatriacontatetraenoyl-CoA [(23Z,26Z,29Z,32Z)-octatriacontatetraenoyl-CoA(4−)]: CHEBI:76442; formula C59H98N7O17P3S, charge -4; SMILES CCCCC/C=C\C/C=C\C/C=C\C/C=C\CCCCCCCCCCCCCCCCCCCCCC(=O)SCCNC(=O)CCNC(=O)[C@H](O)C(C)(C)COP(=O)([O-])OP(=O)([O-])OC[C@H]1O[C@@H](n2cnc3c(N)ncnc32)[C@H](O)[C@@H]1OP(=O)([O-])[O-]
- NADP(+) [NADP(3−)]: CHEBI:58349; formula C21H25N7O17P3, charge -3; SMILES NC(=O)c1ccc[n+]([C@@H]2O[C@H](COP(=O)([O-])OP(=O)([O-])OC[C@H]3O[C@@H](n4cnc5c(N)ncnc54)[C@H](OP(=O)([O-])[O-])[C@@H]3O)[C@@H](O)[C@H]2O)c1
Reaction SMILES (left to right): CCCCC/C=C\C/C=C\C/C=C\C/C=C\CCCCCCCCCCCCCCCCCCC/C=C/C(=O)SCCNC(=O)CCNC(=O)[C@H](O)C(C)(C)COP(=O)([O-])OP(=O)([O-])OC[C@H]1O[C@@H](N2C=NC3=C2N=CN=C3N)[C@H](O)[C@@H]1OP(=O)([O-])[O-].NC(=O)C1=CN([C@@H]2O[C@H](COP(=O)([O-])OP(=O)([O-])OC[C@H]3O[C@@H](N4C=NC5=C4N=CN=C5N)[C@H](OP(=O)([O-])[O-])[C@@H]3O)[C@@H](O)[C@H]2O)C=CC1.[H+]>>CCCCC/C=C\C/C=C\C/C=C\C/C=C\CCCCCCCCCCCCCCCCCCCCCC(=O)SCCNC(=O)CCNC(=O)[C@H](O)C(C)(C)COP(=O)([O-])OP(=O)([O-])OC[C@H]1O[C@@H](N2C=NC3=C2N=CN=C3N)[C@H](O)[C@@H]1OP(=O)([O-])[O-].NC(=O)C1=CC=C[N+]([C@@H]2O[C@H](COP(=O)([O-])OP(=O)([O-])OC[C@H]3O[C@@H](N4C=NC5=C4N=CN=C5N)[C@H](OP(=O)([O-])[O-])[C@@H]3O)[C@@H](O)[C@H]2O)=C1
Status: approved, chemically balanced.

Literature: PMID:12482854

These participants make up RHEA:39427: (2E,23Z,26Z,29Z,32Z)-octatriacontapentaenoyl-CoA + NADPH + H(+) = (23Z,26Z,29Z,32Z)-octatriacontatetraenoyl-CoA + NADP(+)
Gene Ontology function: GO:0019166 trans-2-enoyl-CoA reductase (NADPH) activity
Specific form of: a very-long-chain 2,3-saturated fatty acyl-CoA + NADP(+) = a very-long-chain (2E)-enoyl-CoA + NADPH + H(+) (RHEA:14473)
